N,N'-diacetylchitobiose transport system substrate-binding protein
KEGG ortholog K17329
Symbol: dasA

Pathways
* ABC transporters (map02010)

Functional classification
* KEGG Orthology (KO) > Brite Hierarchies > Protein families: signaling and cellular processes > Transporters
* Transporters > ABC transporters, prokaryotic type > Saccharide, polyol, and lipid transporters > N,N'-Diacetylchitobiose transporter

Cross-references
* COG: COG1653
* TC: 3.A.1.1.33

References
* Saito A et al. The msiK gene, encoding the ATP-hydrolysing component of N,N'-diacetylchitobiose ABC transporters, is essential for induction of chitinase production in Streptomyces coelicolor A3(2). Microbiology 154:3358-65 (2008) doi:10.1099/mic.0.2008/019612-0
* Saito A et al. The dasABC gene cluster, adjacent to dasR, encodes a novel ABC transporter for the uptake of N,N'-diacetylchitobiose in Streptomyces coelicolor A3(2). Appl Environ Microbiol 73:3000-8 (2007) doi:10.1128/AEM.02612-06
